MNXR143053: Exchange reaction for pectin-glycocholate complex

Reaction: Pectin-glycocholate complex (MNXM165065) [side 1] = Pectin-glycocholate complex (MNXM165065) [side 2]
Mass and charge balanced. Transport between compartments.

The same reaction in each source database:
- BiGG EX_pectingchol_e (Exchange reaction for pectin-glycocholate complex): Pectin-glycocholate complex [model boundary] = Pectin-glycocholate complex [extracellular]
